Organism: Aliivibrio salmonicida (strain LFI1238) (Vibrio salmonicida (strain LFI1238))

Member: o-succinylbenzoate synthase, gene menC (VSAL_I1102), UniProt B6EJ59, EC 4.2.1.113
  (1R,6R)-6-hydroxy-2-succinyl-cyclohexa-2,4-diene-1-carboxylate = 2-succinylbenzoate + H2O [RHEA:10196]
  Cofactors: a divalent metal cation
  Function: Converts 2-succinyl-6-hydroxy-2,4-cyclohexadiene-1-carboxylate (SHCHC) to 2-succinylbenzoate (OSB).
  Evidence for the pathway: by sequence model

Pathway: menaquinone biosynthesis (quinol/quinone metabolism) in Aliivibrio salmonicida (strain LFI1238) (Vibrio salmonicida (strain LFI1238)).
